Reaction: hydrogencarbonate [side 1] + Glutathionyl-leuc4 [side 1] + estrone 3-sulfate [side 2] = hydrogencarbonate [side 2] + Glutathionyl-leuc4 [side 2] + estrone 3-sulfate [side 1]
Mass and charge balanced. Transport between compartments.
Compounds:
- hydrogencarbonate (MNXM1094693; chebi:17544), CHO3, charge -1, SMILES [H]OC(=O)[O-]
- Glutathionyl-leuc4 (MNXM162246; biggM:HC02199)
- estrone 3-sulfate (MNXM727399; chebi:60050), C18H21O5S, charge -1, SMILES C[C@]12CC[C@@H]3C4=C(C=C(OS(=O)(=O)[O-])C=C4)CC[C@H]3[C@@H]1CCC2=O

The same reaction in each source database:
- BiGG: Bicarbonate [extracellular] + Estrone 3-sulfate [cytosol] + Glutathionyl-leuc4 [extracellular] = Bicarbonate [cytosol] + Estrone 3-sulfate [extracellular] + Glutathionyl-leuc4 [cytosol]

Names: Resistance-Nodulation-Cell Division (RND)
EC numbers: 2.A.60.1.5
Source identifiers: BiGG r2224
MetaNetX MNXR106121
